Folate Metabolism in Escherichia coli str. K-12 substr. MG1655
Subsystem of iAF1260b, a genome-scale metabolic model of Escherichia coli str. K-12 substr. MG1655. It holds 6 reactions and 8 genes.
The model file names no subsystems; reactions are grouped by the subsystem or pathway that their identifiers have in BiGG, VMH, KEGG or MetaCyc, so a group may be only a fragment of its pathway.

reaction | equation | compartment | EC | gene rule | PMID
GCALDD: Glycolaldehyde dehydrogenase | Glycolaldehyde + H2O + NAD+ -> Glycolate + 2 H+ + NADH | cytosol | 1.2.1.21 | aldA [b1415] | -
FTHFD: Formyltetrahydrofolate deformylase | 10-Formyltetrahydrofolate + H2O -> Formate + H+ + 5,6,7,8-Tetrahydrofolate | cytosol | 3.5.1.10 | purU [b1232] | -
GLYCL: Glycine Cleavage System | Glycine + NAD+ + 5,6,7,8-Tetrahydrofolate -> CO2 + 5,10-Methylenetetrahydrofolate + NADH + Ammonium | cytosol | 1.4.4.2, 1.8.1.4, 2.1.2.10 | gcvH [b2904] and gcvT [b2905] and gcvP [b2903] and lpd [b0116] | -
MTHFD: Methylenetetrahydrofolate dehydrogenase (NADP) | 5,10-Methylenetetrahydrofolate + NADP+ <-> 5,10-Methenyltetrahydrofolate + NADPH | cytosol | 1.5.1.5 | folD [b0529] | -
MTHFC: Methenyltetrahydrofolate cyclohydrolase | H2O + 5,10-Methenyltetrahydrofolate <-> 10-Formyltetrahydrofolate + H+ | cytosol | 3.5.4.9, 1.5.1.15 | folD [b0529] | -
MTHFR2: 5,10-methylenetetrahydrofolate reductase (NADH) | 2 H+ + 5,10-Methylenetetrahydrofolate + NADH -> 5-Methyltetrahydrofolate + NAD+ | cytosol | 1.5.1.20 | metF [b3941] | -

Genes: purU, aldA, gcvH, gcvT, gcvP, lpd, folD, metF